Caption: Interplay of H2S and ABA through their biosynthetic pathways.In guard cells, the expression of DES1 is induced by exogenous ABA. Conversely, the metabolic activity of sulfur can promote the synthesis of ABA. The increase in intracellular H2S can promote the synthesis of cysteine, elevate the activity of ABA3, and enhance ABA signal transduction. Increases in intracellular cysteine also promote MoCo-S synthesis, which further boosts the activity of AAO. Moreover, the increased sulfate and cysteine will be taken up into the chloroplasts and enhance the activity of NCED3. Solid arrow, existing pathway; dotted arrow, predicted pathway. AAO3, aldehyde oxidase 3; ABA, abscisic acid; ABA 1/2/3/4, ABA deficient 1/2/3/4; ABI4, ABA insensitive 4; Cys, cysteine; DES1, L-cysteine desulfhydrase 1; MoCo-S, MoCo-sulfurylase; NCED3, 9-cis-epoxycarotenoid dioxygenase 3; PP2C, protein phosphatase 2C; PYR/PYL, pyrabactin resistance 1/pyrabactin resistance 1-like; RCAR, regulatory components of ABA receptor; SnRK2.6, SNF1-related kinase 2.6.
Paper: Interplay between hydrogen sulfide and other signaling molecules in the regulation of guard cell signaling and abiotic/biotic stress response. Hai Liu, et al. Plant Commun. 2021 May 10;2(3):100179. PMC8132131, F2
Pathway figure: Interplay between hydrogen sulfide and other signaling molecules in the regulation of guard cell signaling and abiotic/biotic stress response
